Caml (MGI:MGI:104728)
Organism: Mus musculus
Type: Gene Ontology causal activity model

Annotated activities:
- Caml acts causally upstream of or within receptor recycling [PMID 12919676]
- Caml acts causally upstream of or within epidermal growth factor receptor signaling pathway [PMID 12919676]
- Caml has protein binding; input Fam241b [PMID 11591653]
- Caml has protein binding; input Egfr [PMID 12919676]
Other statements:
- Caml (located in endoplasmic reticulum) [GO_REF:0000008]